MNXR181053: alcohol dehydrogenase [NAD(P)+]

Reaction: NADH + H(+) + octanal = 2-ethylhexan-1-ol + NAD(+)
Mass and charge balanced.
Compounds:
- NADH (MNXM10; chebi:57945), C21H27N7O14P2, charge -2, SMILES NC(=O)C1=CN([C@@H]2O[C@H](COP(=O)([O-])OP(=O)([O-])OC[C@H]3O[C@@H](N4C=NC5=C4N=CN=C5N)[C@H](O)[C@@H]3O)[C@@H](O)[C@H]2O)C=CC1
- H(+) (MNXM1; mnx:PROTON), H, charge 1, SMILES [H+]
- octanal (MNXM2705; chebi:17935), C8H16O, charge 0, SMILES CCCCCCCC=O
- 2-ethylhexan-1-ol (MNXM4288; chebi:16011), C8H18O, charge 0, SMILES CCCCC(CC)CO
- NAD(+) (MNXM8; chebi:57540), C21H26N7O14P2, charge -1, SMILES NC(=O)C1=CC=C[N+]([C@@H]2O[C@H](COP(=O)([O-])OP(=O)([O-])OC[C@H]3O[C@@H](N4C=NC5=C4N=CN=C5N)[C@H](O)[C@@H]3O)[C@@H](O)[C@H]2O)=C1
EC numbers: 1.1.1.71 (alcohol dehydrogenase [NAD(P)(+)])

The same reaction in each source database:
- ModelSEED rxn35716 (alcohol dehydrogenase [NAD(P)+]; ALCOHOL-DEHYDROGENASE-NADP+-RXN.c.metaexp.2-ETHYLHEXAN-1-OL_CPD-371_NAD_NADH; alcohol dehydrogenase [NAD(P)]; alcohol:NAD(P)+ oxidoreductase; aldehyde reductase (NADPH/NADH); retinal reductase): NAD + 2-Ethyl-1-hexanol = NADH + H+ + 1-Octanal
